# (Gal)5 (Glc)1 (GlcNAc)5 (Man)3
KEGG glycan G03797

Properties
Mass: 2493.3
Composition: (Gal)5 (Glc)1 (GlcNAc)5 (Man)3

Cross-references
CCSD
GlyTouCan: G64466NG
JCGGDB: JCGG-STR010466
